Drug: Catumaxomab (INN)
KEGG drug D09207
Also called: Removab (TN)

[Properties]
  Type: Bispecific antibody

[Efficacy]
  Antineoplastic, Anti-CD3 antibody, Anti-EpCAM antibody

[Diseases]
  Malignant ascites

[Targets]
  EPCAM (CD326)
  CD3

[Pathways of the targets]
  Hematopoietic cell lineage (hsa04640)
  T cell receptor signaling pathway (hsa04660)

[Interactions]
  Drug interaction

[Classification]
  Anatomical Therapeutic Chemical (ATC) classification > L ANTINEOPLASTIC AND IMMUNOMODULATING AGENTS > L01 ANTINEOPLASTIC AGENTS > L01F MONOCLONAL ANTIBODIES AND ANTIBODY DRUG CONJUGATES > L01FX Other monoclonal antibodies and antibody drug conjugates > L01FX03 Catumaxomab
  Target-based classification of drugs > Cell surface molecules and ligands > Cell adhesion molecules: Ig superfamiy > CAMs > EPCAM (CD326)
  Target-based classification of drugs > Cell surface molecules and ligands > Other cell surface molecules > CD molecules > CD3
  New drug approvals in Europe [br08329.html] > European public assessment reports (EPAR) authorised medicine

[Comment]
  Bispecific trifunctional antibody
  ATC code: L01FX03

[Cross-references]
  CAS: 509077-98-9
  PubChem: 96025887
